PSORS1C3 (Homo sapiens): relations recorded in Comparative Toxicogenomics Database

PSORS1C3 is affected by 2,3,7,8-tetrachlorodibenzodioxine [PMID 23152189]; N,N-diethyl-m-toluamide [PMID 28991164]; N-Nitrosopyrrolidine [PMID 32234424]; benzo[a]pyrene [PMID 27901495]; bisphenol A [PMID 31715268]; fipronil [PMID 28991164]; paracetamol [PMID 29067470].